Left side:
- (9R,10S)-epoxy-octadecanoate [(9R,10S)-9,10-epoxyoctadecanoate]: CHEBI:137460; formula C18H33O3, charge -1; SMILES CCCCCCCC[C@@H]1O[C@@H]1CCCCCCCC(=O)[O-]
- reduced [NADPH--hemoprotein reductase]: GENERIC:11964; reactive part FMNH2 (CHEBI:57618)
- O2 [dioxygen]: CHEBI:15379; formula O2, charge 0; SMILES O=O
Right side:
- 18-hydroxy-(9R,10S)-epoxy-octadecanoate [(9R,10S)-9,10-epoxy-18-hydroxyoctadecanoate]: CHEBI:137459; formula C18H33O4, charge -1; SMILES O=C([O-])CCCCCCC[C@H]1O[C@H]1CCCCCCCCO
- oxidized [NADPH--hemoprotein reductase]: GENERIC:11965; reactive part FMN (CHEBI:58210)
- H2O [water]: CHEBI:15377; formula H2O, charge 0; SMILES O
- H(+) [hydron]: CHEBI:15378; formula H, charge 1; SMILES [H+]
Reaction SMILES (left to right): CCCCCCCC[C@@H]1O[C@@H]1CCCCCCCC(=O)[O-].CC1=C(C)C=C2C(=C1)NC1=C(NC(=O)NC1=O)N2C[C@H](O)[C@H](O)[C@H](O)COP(=O)([O-])[O-].O=O>>O=C([O-])CCCCCCC[C@H]1O[C@H]1CCCCCCCCO.CC1=C(C)C=C2C(=C1)/N=C1/C(=O)[N-]C(=O)N=C1N2C[C@H](O)[C@H](O)[C@H](O)COP(=O)([O-])[O-].[H]O[H].[H+]
Status: approved, chemically balanced.

Enzymes curated in Swiss-Prot (2 proteins, 1 organisms):
- Homo sapiens (Human): CYP4F2, Cytochrome P450 4F2 (P78329; physiological direction left-to-right; experimental; PMID:15145985); CYP4A11, Cytochrome P450 4A11 (Q02928; physiological direction left-to-right; experimental; PMID:15145985)

Literature: PMID:15145985

These participants make up RHEA:53556: (9R,10S)-epoxy-octadecanoate + reduced [NADPH--hemoprotein reductase] + O2 = 18-hydroxy-(9R,10S)-epoxy-octadecanoate + oxidized [NADPH--hemoprotein reductase] + H2O + H(+)
Specific form of: 9,10-epoxyoctadecanoate + reduced [NADPH--hemoprotein reductase] + O2 = 18-hydroxy-9,10-epoxy-octadecanoate + oxidized [NADPH--hemoprotein reductase] + H2O + H(+) (RHEA:53560)
